A compound

Properties
* Formula: C12H18N3O10PS(C5H8O6PR)n(C5H8O6PR)n

Reactions
* tRNA containing 2-thiouridine + Glycine + Folinic acid + Reduced acceptor <=> this compound + Tetrahydrofolate + Acceptor + H2O (R08701)
* this compound + Oxygen + H2O <=> tRNA containing 5-(aminomethyl)-2-thiouridine + Glyoxylate + Hydrogen peroxide (R08702, EC 1.5.3.-)

This compound is tRNA containing 5-carboxymethylaminomethyl-2-thiouridine.
KEGG compound C17323
Also called: tRNA containing cmnm5s2U

Comment
* Generic compound in reaction hierarchy
* wobble position in the anticodon (position 34) in tRNA

Cross-references
* PubChem: 96023687
